SEED subsystem: Ribosome LSU bacterial

Functional roles, each with the reactions it catalyses.

LSU ribosomal protein L10p (P0)
  (nothing) <=> Protein biosynthesis (rxn13782)
LSU ribosomal protein L13p (L13Ae)
  (nothing) <=> Protein biosynthesis (rxn13782)
LSU ribosomal protein L14p (L23e)
  (nothing) <=> Protein biosynthesis (rxn13782)
LSU ribosomal protein L15p (L27Ae)
  (nothing) <=> Protein biosynthesis (rxn13782)
LSU ribosomal protein L16p (L10e)
  (nothing) <=> Protein biosynthesis (rxn13782)
LSU ribosomal protein L17p
  (nothing) <=> Protein biosynthesis (rxn13782)
LSU ribosomal protein L18p (L5e)
  (nothing) <=> Protein biosynthesis (rxn13782)
LSU ribosomal protein L19p
  (nothing) <=> Protein biosynthesis (rxn13782)
LSU ribosomal protein L1p (L10Ae)
  (nothing) <=> Protein biosynthesis (rxn13782)
LSU ribosomal protein L20p
  (nothing) <=> Protein biosynthesis (rxn13782)
LSU ribosomal protein L21p
  (nothing) <=> Protein biosynthesis (rxn13782)
LSU ribosomal protein L22p (L17e)
  (nothing) <=> Protein biosynthesis (rxn13782)
LSU ribosomal protein L23p (L23Ae)
  (nothing) <=> Protein biosynthesis (rxn13782)
LSU ribosomal protein L24p (L26e)
  (nothing) <=> Protein biosynthesis (rxn13782)
LSU ribosomal protein L27p
  (nothing) <=> Protein biosynthesis (rxn13782)
LSU ribosomal protein L28p
  (nothing) <=> Protein biosynthesis (rxn13782)
LSU ribosomal protein L29p (L35e)
  (nothing) <=> Protein biosynthesis (rxn13782)
LSU ribosomal protein L2p (L8e)
  (nothing) <=> Protein biosynthesis (rxn13782)
LSU ribosomal protein L30p (L7e)
  (nothing) <=> Protein biosynthesis (rxn13782)
LSU ribosomal protein L31p
  (nothing) <=> Protein biosynthesis (rxn13782)
LSU ribosomal protein L32p
  (nothing) <=> Protein biosynthesis (rxn13782)
LSU ribosomal protein L33p
  (nothing) <=> Protein biosynthesis (rxn13782)
LSU ribosomal protein L34p
  (nothing) <=> Protein biosynthesis (rxn13782)
LSU ribosomal protein L35p
  (nothing) <=> Protein biosynthesis (rxn13782)
LSU ribosomal protein L36p
  (nothing) <=> Protein biosynthesis (rxn13782)
LSU ribosomal protein L3p (L3e)
  (nothing) <=> Protein biosynthesis (rxn13782)
LSU ribosomal protein L4p (L1e)
  (nothing) <=> Protein biosynthesis (rxn13782)
LSU ribosomal protein L5p (L11e)
  (nothing) <=> Protein biosynthesis (rxn13782)
LSU ribosomal protein L6p (L9e)
  (nothing) <=> Protein biosynthesis (rxn13782)
LSU ribosomal protein L9p
  (nothing) <=> Protein biosynthesis (rxn13782)

Class: Protein Metabolism > Protein biosynthesis